S-adenosylmethioninamine biosynthesis: steps and enzymes across species

Class: Amine and polyamine biosynthesis. Curated in 244 organisms.

Sub-pathway: S-adenosylmethioninamine from S-adenosyl-L-methionine
Step 1 of 1:
- S-adenosylmethionine decarboxylase proenzyme (EC 4.1.1.50), 240 proteins: S-adenosyl-L-methionine + H(+) = S-adenosyl 3-(methylsulfanyl)propylamine + CO2
- S-adenosylmethionine decarboxylase proenzyme 2 (EC 4.1.1.50), 9 proteins: S-adenosyl-L-methionine + H(+) = S-adenosyl 3-(methylsulfanyl)propylamine + CO2
- S-adenosylmethionine decarboxylase proenzyme 1 (EC 4.1.1.50), 8 proteins: S-adenosyl-L-methionine + H(+) = S-adenosyl 3-(methylsulfanyl)propylamine + CO2
- S-adenosylmethionine decarboxylase proenzyme 3 (EC 4.1.1.50), 2 proteins: S-adenosyl-L-methionine + H(+) = S-adenosyl 3-(methylsulfanyl)propylamine + CO2
- S-adenosylmethionine decarboxylase proenzyme 4 (EC 4.1.1.50), 1 protein: S-adenosyl-L-methionine + H(+) = S-adenosyl 3-(methylsulfanyl)propylamine + CO2
- Inactive S-adenosylmethionine decarboxylase prozyme, 1 protein
- S-adenosylmethionine decarboxylase subunit alpha (EC 4.1.1.50), 1 protein: S-adenosyl-L-methionine + H(+) = S-adenosyl 3-(methylsulfanyl)propylamine + CO2
